Gclm (MGI:MGI:104995)
Organism: Mus musculus
Type: Gene Ontology causal activity model

Annotated activities:
- Gclm has glutamate-cysteine ligase catalytic subunit binding [PMID 12384496]
- Gclm acts causally upstream of or within negative regulation of extrinsic apoptotic signaling pathway [PMID 15288121]
- Gclm acts causally upstream of or within cellular response to leukemia inhibitory factor [PMID 20439489]
- Gclm acts causally upstream of or within glutathione metabolic process (occurs in liver) [PMID 12384496]
- Gclm acts causally upstream of or within obsolete positive regulation of glutamate-cysteine ligase activity [PMID 15288121]
- Gclm acts causally upstream of or within glutathione metabolic process (occurs in metanephros) [PMID 12384496]
- Gclm acts causally upstream of or within glutathione biosynthetic process [PMID 16081425]
- Gclm acts causally upstream of or within glutathione biosynthetic process (occurs in pancreas) [PMID 12384496]
- Gclm acts causally upstream of or within apoptotic mitochondrial changes [PMID 15288121]
- Gclm acts causally upstream of or within glutathione metabolic process (occurs in pancreas) [PMID 12384496]
- Gclm acts causally upstream of or within glutathione biosynthetic process (occurs in plasma) [PMID 12384496]
- Gclm acts causally upstream of or within regulation of mitochondrial depolarization [PMID 15288121]
- Gclm acts causally upstream of or within response to oxidative stress [PMID 12384496]
- Gclm acts causally upstream of or within glutathione biosynthetic process (occurs in metanephros) [PMID 12384496]
- Gclm acts causally upstream of or within glutathione metabolic process (occurs in plasma) [PMID 12384496]
- Gclm has protein binding; input Gclc [PMID 12384496]
Other statements:
- Gclm (part of glutamate-cysteine ligase complex) [PMID 16081425]